metyrapone
Type: synthetic organic, approved drug

Targets:
CYP11B1 [CYP11B1] (inhibitor, inhibition; pIC50 7.8; human; PMID 21129965)
CYP11B2 [CYP11B2] (inhibitor, inhibition; pIC50 7.1; human; PMID 21129965)